MNXR172331: sulfoquinovosidase

Reaction: 6-Sulfo-D-quinovose + 4-nitrophenol = p-Nitrophenyl-alpha-sulfoquinovoside + H2O
Not balanced or not checked.
EC numbers: 3.2.1.199 (sulfoquinovosidase)

The same reaction in each source database:
- SABIO-RK 14470: H2O + p-Nitrophenyl-alpha-sulfoquinovoside = p-Nitrophenol + 6-Sulfo-D-quinovose
